# Celapanine
KEGG compound C09937

Properties
- Formula: C30H35NO10
- Exact mass: 569.2261
- Mol weight: 569.60

Cross-references
- CAS: 52658-32-9
- PubChem: 12123
- ChEBI: 3519
- KNApSAcK: C00001968
- J-GLOBAL: J9.689J
